Microbial genome editing tools for Gamma-PGA production: A) Chromosomal integration for inserting new genes in the microbial genome
Poly-gamma-glutamic acid biopolymer: a sleeping giant with diverse applications and unique opportunities for commercialization. Pranav Nair, et al. Biomass Convers Biorefin. 2021 Apr 1 :1-19. PMC8016157, F5

Microbial genome editing tools for γ-PGA production: A) Chromosomal integration for inserting new genes in the microbial genome. B) Optimization of the metabolic pathway by inserting various combinations of modules. C) Cross-lapping-in vitro assembly (CLIVA) for inserting multiple modules in vector. D) CRISPR/Cas9-mediated genome editing. E) CRISPRi/CRISPRa-mediated transcriptional regulation of genes used for the downregulation(interference) or upregulation (activation) of specific genes. F) Eukaryotic MultiplexAutomated genome engineering (eMAGE) used for achieving specific chromosomal mutations with high efficiency. G) RNAi-mediated transcriptional regulation tool used to cleave specific mRNA sequences [, , ]

Possible Homo sapiens genes, matched automatically to the figure's text: ESCO2
